Reaction: D-fructose (MNXM1363862) = beta-D-glucose (MNXM1364060)
Mass and charge balanced.
Compounds:
- D-fructose (MNXM1363862; chebi:37721), C6H12O6, charge 0, SMILES OC[C@H]1OC(O)(CO)[C@@H](O)[C@@H]1O
- beta-D-glucose (MNXM1364060; chebi:15903), C6H12O6, charge 0, SMILES OC[C@H]1O[C@@H](O)[C@H](O)[C@@H](O)[C@@H]1O

The same reaction in each source database:
- ModelSEED: beta-D-Glucose = D-Fructose
- ModelSEED: beta-D-Glucose = C10906

Names: D-glucose aldose-ketose-isomerase; R00307; Xylose isomerase; glucose isomerase; GLUCISOM-RXN.c; rxn321_m; rxn321_r; rxn321_v; GLUCISOM-RXN.g; xylose isomerase
EC numbers: 5.3.1.5 (xylose isomerase)
Source identifiers: ModelSEED rxn15035, ModelSEED rxn19794, ModelSEED rxn33614, ModelSEED rxn33616, ModelSEED rxn33630, ModelSEED rxn38118
MetaNetX MNXR173094
